KRT20 (keratin 20)
Signalling relations curated in SPIKE. Organism: Homo sapiens.

- Interacts with: FXR2 (IP) [PMID 16189514, 16713569]; PRC1 (IP) [PMID 16189514]; ABI2 (IP) [PMID 16189514]; COASY (IP) [PMID 16189514]; KRT15 (IP) [PMID 16189514]; PLEKHA5 (Y2H) [PMID 20936779]; EXOC8 (IP) [PMID 16189514]; CCDC85B (Y2H) [PMID 16189514]; ZC2HC1C (IP) [PMID 16189514]; ZC3H14 (Y2H) [PMID 16189514, 17145710]; AMOTL2 (IP) [PMID 16189514]; BBLN (IP) [PMID 16189514]; KRT20 (Y2H) [PMID 16189514]; KRT20 (Y2H) [PMID 16189514]; VIM (IP) [PMID 16189514]; EIF4E2 (IP) [PMID 16189514]